Relations of Homo sapiens MECOM in Comparative Toxicogenomics Database, through Pathway Commons
This database curates links between chemicals and genes. Its gene-to-gene pairs are inferred by rule, often only because both genes are linked to the same chemical, so the cited papers may not show a direct effect.

MECOM changes the state of MTOR [PMID 35092719].
MECOM controls expression of CCND1 [PMID 35092719].
MECOM has its expression controlled by NOG [PMID 27188386]; PPARA [PMID 19710929].
MECOM is affected by 1,4-benzoquinone [PMID 35092719]; 2,3,7,8-tetrachlorodibenzodioxine [PMID 11489354, 32109520]; 2-palmitoylglycerol [PMID 37199045]; Aflatoxin B2 alpha [PMID 30157460]; Arsenic [PMID 21291286, 25304211]; Arsenic Trioxide [PMID 20458559, 23770046, 24944602, 30472098]; Copper [PMID 30911355]; Delta(9)-tetrahydrocannabinol [PMID 29691375]; Glyphosate [PMID 31295307]; N(alpha)-methyl-L-tryptophan [PMID 31054353]; N-methyl-N'-nitro-N-nitrosoguanidine [PMID 12634122]; Resveratrol [PMID 23557933]; aflatoxin B1 [PMID 27153756, 30157460]; all-trans-retinoic acid [PMID 16014322, 20488242, 21934132, 23830798]; arsenite(3-) [PMID 23974009]; atrazine [PMID 22378314]; benzene [PMID 35092719]; benzo[a]pyrene [PMID 21714911, 27901495, 30157460]; benzo[e]pyrene [PMID 30157460]; bis(2-ethylhexyl) phthalate [PMID 31163220]; butanal [PMID 26079696]; cadmium atom [PMID 35301059]; calcitriol [PMID 16002434]; chelator [PMID 30911355]; cisplatin [PMID 19561079, 21151649, 22023808].
MECOM is affected by cobalt dichloride [PMID 19320972]; copper(II) sulfate [PMID 19549813]; dorsomorphin [PMID 27188386]; doxorubicin [PMID 29803840]; entinostat [PMID 26272509, 27188386]; formaldehyde [PMID 20655997]; hydrogen peroxide [PMID 20044591]; hydroxyurea [PMID 16532439]; iron dichloride [PMID 35984750]; methapyrilene [PMID 30157460]; methylmercury chloride [PMID 28001369]; panobinostat [PMID 26272509]; paracetamol [PMID 21420995, 29067470, 33387578]; pirinixic acid [PMID 19710929]; quercetin [PMID 21632981]; sodium arsenite [PMID 22714537, 28589171]; testosterone [PMID 33359661]; thapsigargin [PMID 22378314]; theophylline [PMID 16083514]; thimerosal [PMID 27188386]; trichostatin A [PMID 24935251, 26272509, 27188386]; triclosan [PMID 30510588]; tunicamycin [PMID 22378314]; valproic acid [PMID 23179753, 25979313, 29154799]; zoledronic acid [PMID 24714768].